1,2-epoxy-3-(p-nitrophenoxy)propane
Bos taurus, Comparative Toxicogenomics Database, MeSH C007606

Interactions in context:
- GSTT1 protein affects the metabolism of 1,2-epoxy-3-(p-nitrophenoxy)propane (PMID 14508638)
